Compound: 6-Hydroxy-4',5,7-trimethoxyflavone
KEGG compound C14985
Also called: 6-Hydroxy-2-(4-methoxyphenyl)-5,7-dimethoxy-4H-1-benzopyran-4-one

Properties:
- Formula: C18H16O6
- Exact mass: 328.0947
- Mol weight: 328.31

Classification:
- Lipids > PK  Polyketides > PK12 Flavonoids > PK1211 Flavones and Flavonols
- Phytochemical compounds > Flavonoids > Flavonoids > Flavones

Cross-references:
- CAS: 6938-19-8
- PubChem: 17395983
- LIPIDMAPS: LMPK12111170
- KNApSAcK: C00013301
- NIKKAJI: J431.737H
